Left side:
- sphing-4-enine 1-phosphate [sphingosine 1-phosphate(1−)] (inside): CHEBI:60119; formula C18H37NO5P, charge -1; SMILES CCCCCCCCCCCCC/C=C/[C@@H](O)[C@@H]([NH3+])COP(=O)([O-])[O-]
Right side:
- sphing-4-enine 1-phosphate [sphingosine 1-phosphate(1−)] (outside): CHEBI:60119; formula C18H37NO5P, charge -1; SMILES CCCCCCCCCCCCC/C=C/[C@@H](O)[C@@H]([NH3+])COP(=O)([O-])[O-]
Reaction SMILES (left to right): CCCCCCCCCCCCC/C=C/[C@@H](O)[C@@H]([NH3+])COP(=O)([O-])[O-]>>CCCCCCCCCCCCC/C=C/[C@@H](O)[C@@H]([NH3+])COP(=O)([O-])[O-]
Status: approved, transport across a membrane, chemically balanced.

Enzymes curated in Swiss-Prot (7 proteins, 4 organisms):
- Homo sapiens (Human): MFSD2B, Sphingosine-1-phosphate transporter MFSD2B (A6NFX1; curator inference; PMID:29563527); SPNS2, Sphingosine-1-phosphate transporter SPNS2 (Q8IVW8; experimental; PMID:23180825)
- Mus musculus (Mouse): Mfsd2b, Sphingosine-1-phosphate transporter MFSD2B (Q3T9M1; experimental; PMID:33334894, PMID:33863882, PMID:29563527); Spns2, Sphingosine-1-phosphate transporter SPNS2 (Q91VM4; experimental; PMID:23180825, PMID:22406534)
- Danio rerio (Zebrafish) (Brachydanio rerio): spns2, Sphingosine-1-phosphate transporter SPNS2 (A2SWM2; by similarity)
- Xenopus tropicalis (Western clawed frog) (Silurana tropicalis): mfsd2b, Sphingosine-1-phosphate transporter MFSD2B (A4IH46; by similarity); spns2, Sphingosine-1-phosphate transporter SPNS2 (B0JZE1; by similarity)

Literature: PMID:23180825, PMID:33863882, PMID:41648189

These participants make up RHEA:38667: sphing-4-enine 1-phosphate(in) = sphing-4-enine 1-phosphate(out)
Specific form of: a sphingoid 1-phosphate(in) = a sphingoid 1-phosphate(out) (RHEA:87707)
